Sodium/potassium-transporting ATPase subunit alpha-4 (gene ATP1A4, UniProt Q13733, HMDBP03142, locus 1q23.2); also called Na(+)/K(+) ATPase alpha-4 subunit, Sodium pump subunit alpha-4

Organism: Homo sapiens
EC: 7.2.2.13
Location: Membrane; Multi-pass membrane protein
General function: Involved in ATP binding
Specific function: This is the catalytic component of the active enzyme, which catalyzes the hydrolysis of ATP coupled with the exchange of sodium and potassium ions across the plasma membrane. This action creates the electrochemical gradient of sodium and potassium ions, providing the energy for active transport of various nutrients. Plays a role in sperm motility.
Domains: Hydrolase (PF00702), E1-E2_ATPase (PF00122), Cation_ATPase_C (PF00689), Cation_ATPase_N (PF00690)

Pathways:
3-Methylthiofentanyl Action Pathway (SMP00679); Acebutolol Action Pathway (SMP00296); Aldosterone-regulated sodium reabsorption (map04960); Alfentanil Action Pathway (SMP00413); Alprenolol Action Pathway (SMP00297); Alvimopan Action Pathway (SMP00685); Amiloride Action Pathway (SMP00133); Amiodarone Action Pathway (SMP00665); Amlodipine Action Pathway (SMP00376); Anileridine Action Pathway (SMP00674); Arbutamine Action Pathway (SMP00664); Atenolol Action Pathway (SMP00298); Bendroflumethiazide Action Pathway (SMP00090); Benzocaine Action Pathway (SMP00392); Betaxolol Action Pathway (SMP00299); Bevantolol Action Pathway (SMP00668); Bile secretion (map04976); Bisoprolol Action Pathway (SMP00300); Blue diaper syndrome (SMP00583); Bopindolol Action Pathway (SMP00657); Bumetanide Action Pathway (SMP00088); Bupivacaine Action Pathway (SMP00393); Bupranolol Action Pathway (SMP00670); Buprenorphine Action Pathway (SMP00684); Carbohydrate digestion and absorption (map04973); Cardiac muscle contraction (map04260); Carfentanil Action Pathway (SMP00414); Carteolol Action Pathway (SMP00658); Carvedilol Action Pathway (SMP00367); Chloroprocaine Action Pathway (SMP00394); Chlorothiazide Action Pathway (SMP00078); Chlorthalidone Action Pathway (SMP00122); Citalopram Action Pathway (SMP00424); Cocaine Action Pathway (SMP00395); Codeine Action Pathway (SMP00405); Cyclothiazide Action Pathway (SMP00103); Cystinuria (SMP00723); Desipramine Action Pathway (SMP00423); Dezocine Action Pathway (SMP00676); Dibucaine Action Pathway (SMP00396); Dihydromorphine Action Pathway (SMP00689); Diltiazem Action Pathway (SMP00359); Dimethylthiambutene Action Pathway (SMP00680); Diphenoxylate Action Pathway (SMP00675); Disopyramide Action Pathway (SMP00325); Dobutamine Action Pathway (SMP00662); Endocrine and other factor-regulated calcium reabsorption (map04961); Epinephrine Action Pathway (SMP00661); Eplerenone Action Pathway (SMP00135); Escitalopram Action Pathway (SMP00425); Esmolol Action Pathway (SMP00301); Ethacrynic Acid Action Pathway (SMP00097); Ethylmorphine Action Pathway (SMP00681); Felodipine Action Pathway (SMP00377); Fentanyl Action Pathway (SMP00415); Flecainide Action Pathway (SMP00331); Fluoxetine Action Pathway (SMP00426); Fosphenytoin (Antiarrhythmic) Action Pathway (SMP00326); Furosemide Action Pathway (SMP00115); Gastric acid secretion (map04971); Glucose Transporter Defect (SGLT2) (SMP00184); Hartnup Disorder (SMP00189); Heroin Action Pathway (SMP00407); Hydrochlorothiazide Action Pathway (SMP00100); Hydrocodone Action Pathway (SMP00411); Hydroflumethiazide Action Pathway (SMP00108); Hydromorphone Action Pathway (SMP00410); Ibutilide Action Pathway (SMP00332); Iminoglycinuria (SMP00193); Imipramine Action Pathway (SMP00422); Indapamide Action Pathway (SMP00110); Insulin secretion (map04911); Isoprenaline Action Pathway (SMP00663); Isradipine Action Pathway (SMP00378); Ketobemidone  Action Pathway (SMP00690); Kidney Function (SMP00483); Labetalol Action Pathway (SMP00368); Lactose Degradation (SMP00457); Lactose Intolerance (SMP00458); Levallorphan Action Pathway (SMP00683); Levobunolol Action Pathway (SMP00666); Levobupivacaine Action Pathway (SMP00397); Levomethadyl Acetate Action Action Pathway (SMP00677); Levorphanol Action Pathway (SMP00673); Lidocaine (Antiarrhythmic) Action Pathway (SMP00328); Lidocaine (Local Anaesthetic) Action Pathway (SMP00398); Lysinuric Protein Intolerance (SMP00197); Lysinuric protein intolerance (LPI) (SMP00585); Mepivacaine Action Pathway (SMP00399); Methadone Action Pathway (SMP00408); Methadyl Acetate Action Pathway (SMP00678); Methyclothiazide Action Pathway (SMP00081); Metipranolol Action Pathway (SMP00667); Metolazone Action Pathway (SMP00105); Metoprolol Action Pathway (SMP00302); Mexiletine Action Pathway (SMP00329); Mineral absorption (map04978); Morphine Action Pathway (SMP00406); Muscle/Heart Contraction (SMP00588); Nadolol Action Pathway (SMP00303); Nalbuphine Action Pathway (SMP00691); Naloxone Action Pathway (SMP00688); Naltrexone Action Pathway (SMP00687); Nebivolol Action Pathway (SMP00366); Nicotine Action Pathway (SMP00431); Nifedipine Action Pathway (SMP00379); Nimodipine Action Pathway (SMP00380); Nisoldipine Action Pathway (SMP00381); Nitrendipine Action Pathway (SMP00382); Oxprenolol Action Pathway (SMP00304); Oxybuprocaine Action Pathway (SMP00400); Oxycodone Action Pathway (SMP00409); Oxymorphone Action Pathway (SMP00412); Pancreatic secretion (map04972); Penbutolol Action Pathway (SMP00305); Pentazocine Action Pathway (SMP00686); Phenytoin (Antiarrhythmic) Action Pathway (SMP00327); Pindolol Action Pathway (SMP00306); Polythiazide Action Pathway (SMP00080); Practolol Action Pathway (SMP00669); Prilocaine Action Pathway (SMP00401); Procainamide (Antiarrhythmic) Action Pathway (SMP00324); Procaine Action Pathway (SMP00402); Proparacaine Action Pathway (SMP00403); Propoxyphene Action Pathway (SMP00672); Propranolol Action Pathway (SMP00307); Protein digestion and absorption (map04974); Proximal tubule bicarbonate reclamation (map04964); Quinethazone Action Pathway (SMP00091); Quinidine Action Pathway (SMP00323); Remifentanil Action Pathway (SMP00416); Ropivacaine Action Pathway (SMP00404); Salivary secretion (map04970); Sotalol Action Pathway (SMP00660); Spironolactone Action Pathway (SMP00134); Sufentanil Action Pathway (SMP00417); Timolol Action Pathway (SMP00659); Tocainide Action Pathway (SMP00330); Torsemide Action Pathway (SMP00118); Tramadol Action Action Pathway (SMP00671); Trehalose Degradation (SMP00467); Triamterene Action Pathway (SMP00132); Trichlormethiazide Action Pathway (SMP00121); Verapamil Action Pathway (SMP00375)

Associated metabolites:
Sodium; Adenosine triphosphate; Magnesium; Potassium; ADP; Phosphate; Water

Gene Ontology:
Biological process: ATP biosynthetic process; ATP hydrolysis coupled proton transport; regulation of cellular pH; sperm motility
Cellular component: sodium:potassium-exchanging ATPase complex
Component: cell part; integral to membrane; intrinsic to membrane; membrane part; membrane
Function: cation transmembrane transporter activity; hydrolase activity, acting on acid anhydrides, catalyzing transmembrane movement of substances; atpase activity, coupled to transmembrane movement of ions, phosphorylative mechanism; atpase activity, coupled to transmembrane movement of ions; monovalent inorganic cation transmembrane transporter activity; inorganic cation transmembrane transporter activity; nucleoside binding; hydrolase activity, acting on acid anhydrides; transporter activity; atp binding; adenyl ribonucleotide binding; adenyl nucleotide binding; purine nucleoside binding; substrate-specific transmembrane transporter activity; hydrolase activity; catalytic activity; binding; ion transmembrane transporter activity; transmembrane transporter activity
Molecular function: metal ion binding; ATP binding; sodium:potassium-exchanging ATPase activity
Process: nucleobase, nucleoside, nucleotide and nucleic acid metabolic process; ion transport; cellular nitrogen compound metabolic process; nitrogen compound metabolic process; metabolic process; monovalent inorganic cation transport; cation transport; nucleobase, nucleoside and nucleotide metabolic process; nucleoside phosphate metabolic process; nucleotide metabolic process; atp biosynthetic process; transport; establishment of localization; purine ribonucleoside triphosphate biosynthetic process; purine nucleoside triphosphate biosynthetic process; purine nucleotide biosynthetic process; purine nucleotide metabolic process

References:
PMID 14702039, PMID 15489334, PMID 16710414, PMID 19608861, PMID 12119109, PMID 7809153